Compound: 16-Propyl-3-methoxy-estra-1,3,5(10)-triene-16beta,17beta-diol
KEGG compound C14934

Properties
* Formula: C22H32O3
* Exact mass: 344.2351
* Mol weight: 344.4877

Cross-references
* PubChem: 17395932
* ChEBI: 79459
* NIKKAJI: J2.790.737G
